TSPAN7 (tetraspanin 7)
Signalling relations curated in SPIKE. Organism: Homo sapiens.

- Interacts with: FYTTD1 (IP) [PMID 16169070]; KPTN (IP) [PMID 17353931]